MNXR115678: alanyl-transfer ribonucleic acid synthetase

Reaction: L-alanine + ATP + a tRNAAla = diphosphate + an L-alanyl-[tRNAPro] + AMP
Not balanced or not checked.
Compounds:
- L-alanine (MNXM1105732; chebi:57972), C3H7NO2, charge 0, SMILES C[C@H]([NH3+])C(=O)[O-]
- ATP (MNXM3; chebi:30616), C10H12N5O13P3, charge -4, SMILES NC1=NC=NC2=C1N=CN2[C@@H]1O[C@H](COP(=O)([O-])OP(=O)([O-])OP(=O)([O-])[O-])[C@@H](O)[C@H]1O
- a tRNAAla (MNXM89576; metacycM:ALA-tRNAs), C28H34N11O21P3*, charge -3, SMILES [*]OP(=O)([O-])OC[C@H]1O[C@@H](N2C=CC(N)=NC2=O)[C@H](O)[C@@H]1OP(=O)([O-])OC[C@H]1O[C@@H](N2C=CC(N)=NC2=O)[C@H](O)[C@@H]1OP(=O)([O-])OC[C@H]1O[C@@H](N2C=NC3=C(N)N=CN=C32)[C@H](O)[C@@H]1O
- diphosphate (MNXM11; chebi:33019), HO7P2, charge -3, SMILES [H]OP(=O)([O-])OP(=O)([O-])[O-]
- an L-alanyl-[tRNAPro] (MNXM162942; metacycM:Ala-tRNA-Pro), C31H40N12O22P3*, charge -2, SMILES [*]OP(=O)([O-])OC[C@H]1O[C@@H](N2C=CC(N)=NC2=O)[C@H](O)[C@@H]1OP(=O)([O-])OC[C@H]1O[C@@H](N2C=CC(N)=NC2=O)[C@H](O)[C@@H]1OP(=O)([O-])OC[C@H]1O[C@@H](N2C=NC3=C(N)N=CN=C32)[C@H](OC(=O)[C@H](C)[NH3+])[C@@H]1O
- AMP (MNXM728294; chebi:456215), C10H12N5O7P, charge -2, SMILES NC1=NC=NC2=C1N=CN2[C@@H]1O[C@H](COP(=O)([O-])[O-])[C@@H](O)[C@H]1O
EC numbers: 6.1.1.7 (alanine--tRNA ligase)

The same reaction in each source database:
- MetaCyc ALANINE--TRNA-LIGASE-RXN: a tRNAAla + L-alanine + ATP => an L-alanyl-[tRNAAla] + diphosphate + AMP
- ModelSEED rxn19082 (alanyl-transfer ribonucleic acid synthetase; ALANINE--TRNA-LIGASE-RXN.c; Ala-tRNA synthetase; AlaRS; Alanine translase; Alanine--tRNA ligase; Alanyl-tRNA synthetase; L-alanine:tRNAAla ligase (AMP-forming); alanine tRNA synthetase; alanine transfer RNA synthetase; alanine translase; alanine-tRNA ligase; alanine-transfer RNA ligase; alanyl-tRNA synthetase; alanyl-transfer RNA synthetase; alanyl-transfer ribonucleate synthase; alanyl-transfer ribonucleate synthetase): ATP + L-Alanine + ALA-tRNAs = PPi + AMP + H+ + Charged-ALA-tRNAs
- ModelSEED rxn27696 (Alanyl-tRNA synthetase; ALANINE--TRNA-LIGASE-RXN.m; Ala-tRNA synthetase; AlaRS; Alanine translase; Alanine--tRNA ligase; L-alanine:tRNAAla ligase (AMP-forming); alanine tRNA synthetase; alanine transfer RNA synthetase; alanine translase; alanine-tRNA ligase; alanine-transfer RNA ligase; alanyl-tRNA synthetase; alanyl-transfer RNA synthetase; alanyl-transfer ribonucleate synthase; alanyl-transfer ribonucleate synthetase; alanyl-transfer ribonucleic acid synthetase): ATP + L-Alanine + ALA-tRNAs = PPi + AMP + H+ + Charged-ALA-tRNAs
- ModelSEED rxn38027 (ALANINE--TRNA-LIGASE-RXN.d; Ala-tRNA synthetase; AlaRS; Alanine translase; Alanine--tRNA ligase; Alanyl-tRNA synthetase; L-alanine:tRNAAla ligase (AMP-forming); alanine tRNA synthetase; alanine transfer RNA synthetase; alanine translase; alanine-tRNA ligase; alanine-transfer RNA ligase; alanyl-tRNA synthetase; alanyl-transfer RNA synthetase; alanyl-transfer ribonucleate synthase; alanyl-transfer ribonucleate synthetase; alanyl-transfer ribonucleic acid synthetase): ATP + L-Alanine + ALA-tRNAs = PPi + AMP + H+ + Charged-ALA-tRNAs
